Possible Homo sapiens genes, matched automatically to the figure's text: MTOR, SOST, DKK1

Caption: Vicious cycles in bone metastasis. In the classic vicious cycle of bone metastasis [], tumor cells stimulate osteolysis by releasing factors (such as interleukins and parathyroid hormone-related protein) that increase receptor activator of nuclear factor kappa-B (RANK) ligand (RANKL, shown as lollipops), which activates osteoclasts (by binding to the RANK receptor, shown as Y’s) to resorb bone. Bone resorption releases growth factors from matrix (such as transforming growth factor beta), which in turn stimulate tumor cells. In multiple myeloma (MM), an additional vicious cycle occurs. Active osteoblasts make new bone and secrete factors that antagonize tumor growth. MM and breast cancer cells secrete osteoblast blockers, such as sclerostin (Sost) and DKK1 (both inhibitors of the WNT pathway), thus potentially fending off osteoblast-mediated growth inhibition and causing increased bone loss, because tumor now increases osteoclastic bone destruction and suppresses compensatory new bone formation. The authors speculate that a similar secondary vicious cycle occurs in osteolytic bone metastases because of breast cancer. The role of abundant osteocytes in bone metastasis is unclear, although these cells are a major source of sclerostin and RANKL. FGFR, fibroblast growth factor receptor; mTOR, mammalian target of rapamycin.
Paper: Role of bone-anabolic agents in the treatment of breast cancer bone metastases. Attaya Suvannasankha, et al. Breast Cancer Res. 2014;16:484. PMC4429670, Figure 1
Pathway figure: Vicious cycles in bone metastasis
